MAP3K1 (Homo sapiens): relations recorded in PhosphoSitePlus

MAP3K1 changes the state of MAP2K7 [PMID 8974401, 9215629, 9312068, 9362518, 9384583, 9564042 and 10 more].
MAP3K1 controls phosphorylation of FADD [PMID 10640736, 12702765, 12954630, 15001534, 15906275, 16061179 and 17 more]; IKBKB [PMID 8638164, 9008162, 9346484, 9689078, 10022904, 10094049 and 69 more]; MAFA [PMID 11416124, 23660596, 29339498, 35406570]; MAP2K7 [PMID 9312068, 9639556, 11306453, 14665666, 23312004, 24719451 and 2 more]; NOTCH1 [PMID 25344755, 27335110, 27806347, 31605148].
MAP3K1 has its phosphorylation controlled by PAK1 [PMID 12228228, 27251275].